# Asah2 (Neutral ceramidase, Q91XT9), Rattus norvegicus

Lipid metabolism enzyme curated in SwissLipids (SLP:000000682). Curated reactions: 4.

1. H2O + N-(hexadecanoyl)-sphing-4-enine <= hexadecanoate + octadecasphing-4-enine (RHEA:38893)
2. H2O + N-(tetradecanoyl)-sphing-4-enine <= octadecasphing-4-enine + tetradecanoate (RHEA:41289)
3. N-(9Z-octadecenoyl)-sphing-4-enine + H2O <= (9Z)-octadecenoate + octadecasphing-4-enine (RHEA:41301)
4. H2O + N-(15Z-tetracosenoyl)-sphing-4-enine <= (15Z)-tetracosenoate + octadecasphing-4-enine (RHEA:41269)